Data on one enzyme class from the literature (BRENDA) (part 1 of 2)
Reaction: thiamine + Pyridine = 1-[(4-amino-2-methylpyrimidin-5-yl)methyl]pyridinium + 4-methyl-5-(2-hydroxyethyl)thiazole
Substrates and products in Paenibacillus thiaminolyticus: thiamine + aniline -> 5-(anilinomethyl)-2-methylpyrimidin-4-amine + 4-methyl-5-(2-hydroxyethyl)-thiazole [Fujita 1954, Wittliff 1968, Suzuki 1973, Hutter 1987]; thiamine + pyridine -> heteropyrithiamine + 4-methyl-5-(2-hydroxyethyl)-thiazole [Suzuki 1972, Suzuki 1973]; primary substrates inactivate the enzyme at 0.006 mM and secondary substrates or acceptor bases reactivate the enzyme at 10 mM, each substrate at high concentrations eliminates the inactivation of the other substrate [Suzuki 1973]; thiamine + aniline -> 5-(anilinomethyl)-2-methylpyrimidin-4-amine + 4-methyl-5-(2-hydroxyethyl)-thiazole (one molecule of thiamine is cleaved releasing one molecule of methylhydroxyethylthiazole for one molecule of enzyme) [Agee 1973]; thiamine + quinoline -> 4-methyl-5-(2-hydroxyethyl)-thiazole + 1-[(4-amino-2-methylpyrimidin-5-yl)methyl]quinolinium [Hutter 1987]; thiamine + veratrylamine -> bis-(4-amino-2-methyl)pyrimidinyl-3,4-dimethoxybenzylamine + 4-methyl-5-(2-hydroxyethyl)-thiazole (the reaction can occur without base substrate) [Costello 1996]; thiamine -> ? (there is degradation of thiamine without a base substrate, possibly the ring-opened form of thiamine functions as the nucleophile) [Wu 2000]; thiamine + 4-nitrothiophenolate -> 4-methyl-5-(2-hydroxyethyl)thiazole + 2-methyl-5[[(4-nitrophenyl)sulfanyl]methyl]pyrimidin-4-amine (no activity with thiaminase II) [Hanes 2007]; thiamine + 4-nitrothiophenolate -> ? [Hanes 2007]
Activators (+) in Paenibacillus thiaminolyticus: aromatic amines (increased activity, aniline is the most potent activator, primary amines not directly attached to the benzene ring have no effect) [Fujita 1954]; heterocyclic amines (pyridine, 2-amino-pyridine, 3-amino-pyridine increase activity) [Fujita 1954]; heterocyclic amines (nicotinic acid and quinolone increase activity) [Fujita 1954]; heterocyclic amines (most 4-aminopyrimidines increase activity) [Fujita 1954]; aliphatic amines and taurine have no effect [Fujita 1954]; L-phenylalanine, L-tyrosine, L-tryptophan and gamma-aceto-gammachloropropyl acetate have no effect [Fujita 1954]; sulfhydryl compounds (increase activity, more markedly in bacteria) [Fujita 1954]; 2-mercaptoethanol (similar effects as pyridine at 10 mM probably due to its action as secondary substrate) [Suzuki 1973]; 4,5-dimethylthiazole (reactivation at 10 mM) [Suzuki 1973]; 5-(2-chloroethyl)-4-methylthiazole (reactivation at 10 mM) [Suzuki 1973]; 5-(2-hydroxyethyl)-4-methylthiazole (reactivation at 10 mM) [Suzuki 1973]; aniline (reactivation of enzyme at 2 mM) [Suzuki 1973]; dithiothreitol (similar effects as pyridine at 10 mM probably due to its action as secondary substrate) [Suzuki 1973]; Pyridine (at 25 mM restores activity inhibited by heteropyrimidine at 0.006 mM) [Suzuki 1973]; 2-mercaptoethanol (reactivates enzyme less effectively than dithiothreitol) [Agee 1973]; dithiothreitol (reactivates 60-100% of the original activity) [Agee 1973]
Inhibitors (-) in Paenibacillus thiaminolyticus: Cu2+ (no inhibition) [Fujita 1954]; Fe2+ (no inhibition) [Fujita 1954]; Mn2+ (different inhibitory effects at 1 mM) [Fujita 1954]; aniline (highly inhibitory above 2.4 mM) [Wittliff 1968]; thiamine (slightly inhibitory above 0.035 mM) [Wittliff 1968]; Heteropyrithiamine (inhibitory at 0.006 mM) [Suzuki 1972]; chloramphenicol does not affect activity suggesting that the enzyme has an inactive form [Suzuki 1972]; thiamine (reversible inactivation above 0.0003 mM) [Suzuki 1972]; aniline (inactivation at 0.006 mM; reactivation at 2 mM) [Suzuki 1973]; Dimethialium (inactivation at 0.006 mM) [Suzuki 1973]; Heteropyrithiamine (inactivation at 0.006 mM that is restored by pyridine at 25 mM and inhibition of restoration of activity by pyridine at 1 mM) [Suzuki 1973]; primary substrates inactivate the enzyme at 0.006 mM, the lost activity can be restored by incubation at 37°C for 60 min after dialysis or by incubation with secondary substrates or acceptor bases, each substrate at high concentrations abolishes the inactivation of the other substrate [Suzuki 1973]; p-chloromercuribenzoate (50% of inhibition at 0.2 mM and inhibits reactivation by pyridine) [Suzuki 1973]; thiamine (inactivation at 0.006 mM) [Suzuki 1973]; thiamine diphosphate (inactivation at 0.006 mM) [Suzuki 1973]; acidic conditions prevent inactivation but low pH does not restore activity after inactivation, quaternary nitrogen linked to a substituted pyrimidine ring through a methylene bridge is shared by compounds that inactivates the enzyme, inactivation alters either the net charge or the structure of the protein or both [Agee 1973]; thiamine (inactivation is proportional to thiamine concentration and the thiamine/enzyme ratio is 1 mol/1 mol) [Agee 1973]; 4-Amino-5-(anilinomethyl)-6-chloro-2-methylpyrimidine (complete irreversible inhibition 2 times faster than 4-amino-6-chloro-2-methylpyrimidine) [Hutter 1987]; 4-Amino-6-chloro-2-methylpyrimidine (complete irreversible inhibition, activity protected by thiamine and quinolone) [Hutter 1987]; 4-amino-2-methyl pyrimidine does not inactivate nor competitively inhibits the enzyme [Hutter 1987]; 4-Amino-6-chloro-2-methylpyrimidine (inhibitory) [Costello 1996]; 4-Amino-6-chloro-2-methylpyrimidine (this suicide substrate is linked to Cys113 of the enzyme) [Kelleher 1997]
Ki in Paenibacillus thiaminolyticus: 0.096 mM for 4-Amino-5-(anilinomethyl)-6-chloro-2-methylpyrimidine [Hutter 1987]; 7.7 mM for 4-Amino-6-chloro-2-methylpyrimidine [Costello 1996]
KM in Paenibacillus thiaminolyticus: 0.0087 mM for thiamine (pH 5.8, 25°C, the enzyme does not follow strict Michaelis-Menten kinetics) [Wittliff 1968]; 2.9 mM for aniline (pH 5.8, 25°C, the enzyme does not follow strict Michaelis-Menten kinetics) [Wittliff 1968]; 0.0037 mM for thiamine [Costello 1996]; 0.0211 mM for thiamine [Hanes 2007]; 0.0211 mM for thiamine (pH 7.2, temperature not specified in the publication) [Hanes 2007]; 0.0364 mM for 4-nitrothiophenolate [Hanes 2007]; 0.0364 mM for 4-nitrothiophenolate (pH 7.2, temperature not specified in the publication) [Hanes 2007]
kcat in Paenibacillus thiaminolyticus: 260 s-1 for thiamine [Hanes 2007]; 260 s-1 for thiamine (pH 7.2, temperature not specified in the publication) [Hanes 2007]; 297 s-1 for 4-nitrothiophenolate [Hanes 2007]; 297 s-1 for 4-nitrothiophenolate (pH 7.2, temperature not specified in the publication) [Hanes 2007]
kcat/KM in Paenibacillus thiaminolyticus: 8380 mM-1 s-1 for 4-nitrothiophenolate (pH 7.2, temperature not specified in the publication) [Hanes 2007]; 12400 mM-1 s-1 for thiamine (pH 7.2, temperature not specified in the publication) [Hanes 2007]
Specific activity in Paenibacillus thiaminolyticus: a method for measuring thiaminase I activity in complex samples is described. This assay is based on the selective consumption of the highly chromophoric 4-nitrothiophenolate by thiaminase I, resulting in a large decrease in absorbance at 411 nm. This assay is simple and sensitive, and it requires only readily available chemicals and a visible region spectrophotometer. The assay is optimized for high-throughput analysis in a 96-well format with complex biological samples [Hanes 2007]; method for measuring thiaminase activity in complex samples. The assay is based on the selective consumption of the highly chromophoric 4-nitrothiophenolate by thiaminase I, which is able to use a variety of nucleophiles as cosubstrates. This assay is sensitive and uses readily available chemicals and a visible region spectrophotometer. In addition, the assay can be easily performed in a high-throughput fashion in either 96- or 384-well plates [Hanes 2007]
Function in Paenibacillus thiaminolyticus: physiological function (although thiaminase I exposure does not stimulate the energy-sensing signaling kinases AKT, AMPK and GSK-3beta in MCF-7, ZR75, HS-578T and T-47D cell lines, thiaminase I exposure does stimulate expression of the ER stress response protein GRP78. Thiaminase I is cytotoxic in breast cancer cell lines and triggers the unfolded protein response) [Liu 2010]
Localisation in Paenibacillus thiaminolyticus: extracellular [Wittliff 1968, Suzuki 1973, Agee 1973, Hutter 1987, Ruml 1995]; cell associated [Suzuki 1972]
Source tissue in Paenibacillus thiaminolyticus: culture filtrate [Wittliff 1968]; cell culture [Suzuki 1972, Suzuki 1973, Agee 1973, Hutter 1987, Costello 1996, Campobasso 1998, Wu 2000]; cell culture (addition of yeast extract and Ca2+ in the medium increases production of thiaminase, addition of glutamate or brain heart infusion decreases production) [Ruml 1995]
Variants in Paenibacillus thiaminolyticus: C113S (inactive mutant at the active nucleophilic site) [Costello 1996]
Subunits in Paenibacillus thiaminolyticus: monomer (1 * 42000, SDS-polyacrylamide gel electrophoresis) [Costello 1996]; monomer (active site between Pro109 and Phe118, includes nucleophilic site Cys113) [Kelleher 1997]
Molecular weight in Paenibacillus thiaminolyticus: 44000 Da (sedimentation and diffusion data) [Wittliff 1968]; 42000 Da (SDS-PAGE) [Costello 1996]; a comparison of thiamin-binding protein tbpA from Escherichia coli and thiaminase-I, reveals structural similarity between the two proteins, specially in domain 1, suggesting that the two proteins evolve from a common ancestor [Soriano 2008]
pH optimum in Paenibacillus thiaminolyticus: 5 [Fujita 1954]; 7.5 [Fujita 1954]; 7.2 (assay at) [Hanes 2007]
pH range in Paenibacillus thiaminolyticus: 5.8-6.8 (assay at 25ºC) [Wittliff 1968]
Temperature optimum in Paenibacillus thiaminolyticus: 37 °C (in 0.1 M sodium phosphate buffer at pH 5.8) [Wittliff 1968]; 25 °C (in 50 mM sodium phosphate at pH 7) [Costello 1996]
Temperature range in Paenibacillus thiaminolyticus: 100 °C (inactivation after 20 min) [Fujita 1954]; 60 °C (more than 90% of activity remains after 20 min) [Wittliff 1968]; 65 °C (activity abolished after 20 min) [Wittliff 1968]; 37 °C (after dialysis, 60 min of incubation restore 90% of activity inhibited by thiamine) [Suzuki 1972, Suzuki 1973]; 37 °C (assay at) [Suzuki 1973]; 25 °C (assay at) [Agee 1973]
pH stability in Paenibacillus thiaminolyticus: 5.8 (0.1 M sodium phosphate buffer) [Wittliff 1968, Agee 1973]; 6.5 (0.15 M citrate-phosphate buffer) [Suzuki 1973]; 7 (50 mM sodium phosphate buffer, 2 mM dithiothreitol, 2 mM EDTA) [Costello 1996]; 7 50 mM sodium phosphate buffer, 2 mM dithiothreitol, 2 mM EDTA [Campobasso 1998]
Oxidation stability in Paenibacillus thiaminolyticus: addition of dithiothreitol, 2 mM, reduces the loss of activity [Costello 1996]
Crystal structure in Paenibacillus thiaminolyticus: by vapour-diffusion method [Campobasso 1998]
Cloning in Paenibacillus thiaminolyticus: cloned in Escherichia coli with Gly6 changed to Ala6 with no apparent effect [Costello 1996]; expressed in Escherichia coli BL21(DE3) cells [Liu 2010]
Purification in Paenibacillus thiaminolyticus: by ammonium precipitation, Sephadex G-25 column, Sephadex G-100 column and DEAE-Sephadex column [Wittliff 1968]; Tris-glycine polyacrylamide electrophoresis [Agee 1973]; by ammonium precipitation, DEAE column, Cibacron blue dye affinity column [Costello 1996]; ammonium precipitation and gel filtration [Ruml 1995]; HisTrap FF column chromatography [Liu 2010]
Application in Paenibacillus thiaminolyticus: medicine (bacteria can infect organisms and produce thiaminase disease) [Fujita 1954]; nutrition (thiaminase can be used as an effective method for thiamine determination in food and fodder) [Ruml 1995]; medicine (thiamine transporter THTR2 downregulation in breast tumors may present a nutritional vulnerability that can be exploited by thiaminase I enzyme therapy) [Liu 2010]; medicine (modification of thiaminase with linear chain methox polyethylene glycol of 5 kDa eliminates cytotoxic activity in all cell lines tested. Both native thiaminase and 5k-PEGylated thiaminase efficiently depletes thiamine from cell culture medium, and both can use intracellular phosphorylated thiamine as substrates. Native enzyme more effectively depletes thiamine and thiamine diphosphate in RS4 leukemia cell cytosol, and native thiaminase depresses cellular respiration, whereas PEGylated thiaminase does not. Despite the lack of in vitro cytotoxicity, PEGylation markedly increases the in vivo toxicity of the enzyme. The half-life of native thiaminase is 1.5 h compared with 34.4 h for the 5k-PEGylated enzyme. Serum thiamine levels are depleted by both native and 5k-PEGylated enzyme. Despite superior pharmacokinetics, 5k-PEGylated thiaminase shows no antitumor effect against an RS4 leukemia xenograft, in contrast to native thiaminase) [Liu 2012]; analysis (improvements in a spectrophotometric thiaminase I activity assay that measures the disappearance of 4-nitrothiophenol providing scalable sample processing protocols and a 96-well microtiter plate format. Organisms devoid of thiaminase I, based upon previous work, show no activity with this assay. In addition, activity is found in a variety of fishes and one fern species from which this enzyme has not previously been reported) [Kraft 2014]
Natural substrates and products in Marsilea drummondii: thiamine + adenine -> ? [McCleary 1977]; thiamine + hydroxyproline -> 4-methyl-5-(2-hydroxyethyl)-thiazole + 1-[(4-amino-2-methylpyrimidin-5-yl)methyl]4-hydroxypyrrolidine-2-carboxylic acid [McCleary 1977]; thiamine + proline -> 4-methyl-5-(2-hydroxyethyl)-thiazole + 1-[(4-amino-2-methylpyrimidin-5-yl)methyl]pyrrolidine-2-carboxylic acid [McCleary 1977]
Substrates and products in Marsilea drummondii: thiamine + 2-aminopyridine -> ? [McCleary 1977]; thiamine + 2-hydroxyaniline -> 4-methyl-5-(2-hydroxyethyl)-thiazole + [(4-amino-2-methylpyrimidin-5-yl)methyl]-N-(2-hydroxyphenyl)amine [McCleary 1977]; thiamine + 2-mercaptobenzoic acid -> ? [McCleary 1977]; thiamine + 2-methylbenzeneamine -> 4-methyl-5-(2-hydroxyethyl)-thiazole + [(4-amino-2-methylpyrimidin-5-yl)methyl]-N-(2-methylphenyl)amine (i.e. o-toluidine) [McCleary 1977]; thiamine + 2-pyridinecarboxylic acid -> 4-methyl-5-(2-hydroxyethyl)-thiazole + 1-[(4-amino-2-methylpyrimidin-5-yl)methyl]-2-carboxypyridinium (i.e. alpha-picolinic acid) [McCleary 1977]; thiamine + 3-aminopyridine -> ? [McCleary 1977]; thiamine + 3-hydroxyaniline -> 4-methyl-5-(2-hydroxyethyl)-thiazole + [(4-amino-2-methylpyrimidin-5-yl)methyl]-N-(3-hydroxyphenyl)amine [McCleary 1977]; thiamine + 3-methylbenzeneamine -> 4-methyl-5-(2-hydroxyethyl)-thiazole + [(4-amino-2-methylpyrimidin-5-yl)methyl]-N-(3-methylphenyl)amine (i.e. m-toluidine) [McCleary 1977]; thiamine + 3-nitroaniline -> ? [McCleary 1977]; thiamine + 3-pyridinecarboxylic acid -> 4-methyl-5-(2-hydroxyethyl)-thiazole + 1-[(4-amino-2-methylpyrimidin-5-yl)methyl]-3-carboxypyridinium (i.e. beta-picolinic acid) [McCleary 1977]; thiamine + 4-aminopyridine -> ? [McCleary 1977]; thiamine + 4-hydroxyaniline -> 4-methyl-5-(2-hydroxyethyl)-thiazole + [(4-amino-2-methylpyrimidin-5-yl)methyl]-N-(4-hydroxyphenyl)amine [McCleary 1977]; thiamine + 4-methylbenzeneamine -> 4-methyl-5-(2-hydroxyethyl)-thiazole + [(4-amino-2-methylpyrimidin-5-yl)methyl]-N-(4-methylphenyl)amine (i.e. p-toluidine) [McCleary 1977]; thiamine + 4-pyridinecarboxylic acid -> 4-methyl-5-(2-hydroxyethyl)-thiazole + 1-[(4-amino-2-methylpyrimidin-5-yl)methyl]-4-carboxypyridinium (i.e. gamma-picolinic acid) [McCleary 1977]; thiamine + 6-aminohexanoic acid -> 4-methyl-5-(2-hydroxyethyl)-thiazole + 6-[[(4-amino-2-methylpyrimidin-5-yl)methyl]amino]hexanoic acid [McCleary 1977]; thiamine + alpha-picoline -> 4-methyl-5-(2-hydroxyethyl)-thiazole + 1-[(4-amino-2-methylpyrimidin-5-yl)methyl]alpha-picolinium [McCleary 1977]; thiamine + aniline -> 5-(anilinomethyl)-2-methylpyrimidin-4-amine + 4-methyl-5-(2-hydroxyethyl)-thiazole [McCleary 1977]; thiamine + beta-picoline -> 4-methyl-5-(2-hydroxyethyl)-thiazole + 1-[(4-amino-2-methylpyrimidin-5-yl)methyl]beta-picolinium [McCleary 1977]; thiamine + gamma-picoline -> 4-methyl-5-(2-hydroxyethyl)-thiazole + 1-[(4-amino-2-methylpyrimidin-5-yl)methyl]gamma-picolinium [McCleary 1977]
Substrates and products in Marsilea drummondii: thiamine + imidazole -> 4-methyl-5-(2-hydroxyethyl)-thiazole + 5-(1H-imidazol-1-yl-methyl)-2-methylpyrimidin-4-amine [McCleary 1977]; thiamine + L-cysteine -> 4-methyl-5-(2-hydroxyethyl)-thiazole + 2-[[(4-amino-2-ethylpyrimidin-5-yl)methyl]amino]-3-mercaptopropanoic acid [McCleary 1977]; thiamine + m-aminobenzoic acid -> 4-methyl-5-(2-hydroxyethyl)-thiazole + 3-[[(4-amino-2-methylpyrimidin-5-yl)methyl]amino]benzoic acid [McCleary 1977]; thiamine + m-phenylene diamine -> 4-methyl-5-(2-hydroxyethyl)-thiazole + [(4-amino-2-methylpyrimidin-5-yl)methyl]-N-(3-aminophenyl)amine [McCleary 1977]; thiamine + methylamine -> ? [McCleary 1977]; thiamine + o-aminobenzoic acid -> 4-methyl-5-(2-hydroxyethyl)-thiazole + 2-[[(4-amino-2-methylpyrimidin-5-yl)methyl]amino]benzoic acid [McCleary 1977]; thiamine + o-phenylene diamine -> 4-methyl-5-(2-hydroxyethyl)-thiazole + [(4-amino-2-methylpyrimidin-5-yl)methyl]-N-(2-aminophenyl)amine [McCleary 1977]; thiamine + p-aminobenzoic acid -> 4-methyl-5-(2-hydroxyethyl)-thiazole + 4-[[(4-amino-2-methylpyrimidin-5-yl)methyl]amino]benzoic acid [McCleary 1977]; thiamine + p-phenylene diamine -> 4-methyl-5-(2-hydroxyethyl)-thiazole + [(4-amino-2-methylpyrimidin-5-yl)methyl]-N-(4-aminophenyl)amine [McCleary 1977]; thiamine + pyridine -> heteropyrithiamine + 4-methyl-5-(2-hydroxyethyl)-thiazole [McCleary 1977]; thiamine + quinoline -> 4-methyl-5-(2-hydroxyethyl)-thiazole + 1-[(4-amino-2-methylpyrimidin-5-yl)methyl]quinolinium [McCleary 1977]; thiamine + sulfanilamide -> ? [McCleary 1977]; thiamine + sulfanilic acid -> ? [McCleary 1977]; thiamine + Tris -> ? [McCleary 1977]
Metals and ions in Marsilea drummondii: Ca2+, Mo+, Mn2+, Zn2+, Mg2+ have no effect on activity [McCleary 1977]
Activators (+) in Marsilea drummondii: 2-mercaptoethanol (complete reactivation at 3.3 mM but inhibition at 33 mM) [McCleary 1977]; cysteine (complete reactivation at 3.3 mM but inhibition at 33 mM) [McCleary 1977]; Thioglycollate (greater reactivation at 33 mM than at 3.3 mM) [McCleary 1977]; thiosulphate (greater reactivation at 33 mM than at 3.3 mM) [McCleary 1977]
Inhibitors (-) in Marsilea drummondii: Ag+ (100% inhibition at 1 mM) [McCleary 1977]; Cu2+ (50% of inhibition at 1 mM) [McCleary 1977]; Fe2+ (70% of inhibition at 1 mM) [McCleary 1977]; HgCl2 (potent inhibitor at 0.001 mM) [McCleary 1977]; Mersalyl acid (potent inhibitor at 0.001 mM) [McCleary 1977]; Mn2+ (no inhibition) [McCleary 1977]; not inhibited by EDTA [McCleary 1977]; p-chloromercuribenzoate (complete inhibition at 0.001 mM) [McCleary 1977]
KM in Marsilea drummondii: 0.003 mM for thiamine (measured in Pi-Tris and Pi-diphosphate, the same as for thiamine diphosphate) [McCleary 1977]; 0.5 mM for beta-picoline [McCleary 1977]; 0.9 mM for gamma-Picoline [McCleary 1977]; 1.4 mM for aniline (lower maximal activity than pyridine and nicotinic acid) [McCleary 1977]; 1.7 mM for m-phenylene diamine [McCleary 1977]; 1.7 mM for o-phenylene diamine [McCleary 1977]; 2.4 mM for m-Toluidine [McCleary 1977]; 2.5 mM for Pyridine [McCleary 1977]; 2.8 mM for 3-hydroxyaniline [McCleary 1977]; 2.9 mM for 3-aminopyridine [McCleary 1977]; 3.3 mM for Quinoline [McCleary 1977]; 3.3 mM for alpha-picoline [McCleary 1977]; 3.3 mM for p-phenylene diamine [McCleary 1977]; 3.4 mM for gamma-picolinic acid [McCleary 1977]; 4.2 mM for 2-hydroxyaniline [McCleary 1977]; 5 mM for o-mercaptobenzoic acid (best cosubstrate) [McCleary 1977]; 6.4 mM for o-toluidine [McCleary 1977]; 9.5 mM for adenine [McCleary 1977]; 12.5 mM for 2-aminopyridine [McCleary 1977]; 15.4 mM for 4-aminopyridine [McCleary 1977]; 20 mM for 4-Hydroxyaniline [McCleary 1977]; 21.2 mM for alpha-picolinic acid [McCleary 1977]; 25 mM for nicotinic acid [McCleary 1977]; 25 mM for beta-picolinic acid [McCleary 1977]; 32 mM for methylamine [McCleary 1977]; 33 mM for L-cysteine [McCleary 1977]; 37 mM for o-aminobenzoic acid [McCleary 1977]; 37 mM for m-aminobenzoic acid [McCleary 1977]; 38 mM for 6-aminohexanoic acid [McCleary 1977]; 50 mM for Sulfanilic acid [McCleary 1977]; 50 mM for 3-nitroaniline [McCleary 1977]; 77 mM for sulfanilamide [McCleary 1977]; 111 mM for proline [McCleary 1977]; 125 mM for imidazole [McCleary 1977]; 200 mM for Tris [McCleary 1977]; 200 mM for p-Aminobenzoic acid [McCleary 1977]; 400 mM for hydroxyproline [McCleary 1977]
Source tissue in Marsilea drummondii: frond (extremely high levels of the enzyme, lush fronds have much more enzyme than old fronds) [McCleary 1977]; root (lush growth) [McCleary 1977]
Molecular weight in Marsilea drummondii: 115000 Da (gel filtration) [McCleary 1977]
pH optimum in Marsilea drummondii: 8-9 [McCleary 1977]
pH range in Marsilea drummondii: 3-12 [McCleary 1977]
pH stability in Marsilea drummondii: 3-12 (stable in this range) [McCleary 1977]
Purification in Marsilea drummondii: by DEAE-cellulose chromatrography, ultrogel AcA 34 column, Sephadex G-100 column and phosphocellulose column [McCleary 1977]
Substrates and products in Cyprinus carpio: thiamine + aniline -> 5-(anilinomethyl)-2-methylpyrimidin-4-amine + 4-methyl-5-(2-hydroxyethyl)-thiazole [Fujita 1954]; 1'-methylthiamine + aniline -> 4-methyl-5-(2-hydroxyethyl)-thiazole + 4-amino-5-(anilinomethyl)-1,2-dimethylpyrimidin-1-ium (22% of activity with thiamine) [Bos 2000]; 2'-ethylthiamine + aniline -> 4-methyl-5-(2-hydroxyethyl)-thiazole + 5-(anilinomethyl)-2-ethylpyrimidin-4-amine (63% of activity with thiamine) [Bos 2000]; 2-(1-hydroxyethyl)thiamine + aniline -> 4-methyl-2-(1-hydroxyethyl)-5-(2-hydroxyethyl)-thiazole + 5-(anilinomethyl)-2-methylpyrimidin-4-amine (92% of activity with thiamine) [Bos 2000]; 5-chloroethylthiamine + aniline -> 4-methyl-5-chloroethyl-thiazole + 5-(anilinomethyl)-2-methylpyrimidin-4-amine (67% of activity with thiamine) [Bos 2000]; 5-nor-thiamine + aniline -> 4-methyl-thiazole + 5-(anilinomethyl)-2-methylpyrimidin-4-amine (88% of activity with thiamine) [Bos 2000]; no activity with 4'-deaminothiamine and 4'-oxythiamine suggest that 4'-amino group is essential for enzyme activity [Bos 2000]; O-(beta-D-galactosyl)thiamine + aniline -> 4-methyl-5-(2-hydroxyethyl-O-beta-D-galactosyl)-thiazole + 5-(anilinomethyl)-2-methylpyrimidin-4-amine (63% of activity with thiamine) [Bos 2000]; O-benzoylthiamine + aniline -> 2-(4-methyl-1,3-thiazol-5-yl)ethyl benzoate + 5-(anilinomethyl)-2-methylpyrimidin-4-amine (91% of activity with thiamine) [Bos 2000]; O-S-diacetylthiamine + aniline -> 1-acetyl-4-methyl-5-(2-hydroxyethyl-O-acetyl)-thiazole + 5-(anilinomethyl)-2-methylpyrimidin-4-amine (50% of activity with thiamine) [Bos 2000]; O-succinylthiamine + aniline -> 4-methyl-5-(2-hydroxyethyl-O-succinyl)-thiazole + 5-(anilinomethyl)-2-methylpyrimidin-4-amine (83% of activity with thiamine) [Bos 2000]; pyrithiamine + aniline -> 2-(2-methylpyridin-3-yl)ethanol + 5-(anilinomethyl)-2-methylpyrimidin-4-amine (72% of activity with thiamine) [Bos 2000]; tetrahydrothiamine + aniline -> ? (84% of activity with thiamine) [Bos 2000]; thiamine + 2-mercaptoethanol -> ? (63% of activity with aniline) [Bos 2000]; thiamine + aniline -> 5-(anilinomethyl)-2-methylpyrimidin-4-amine + 4-methyl-5-(2-hydroxyethyl)-thiazole (taken as 100% of activity of purified enzyme) [Bos 2000]; thiamine + imidazole -> 4-methyl-5-(2-hydroxyethyl)-thiazole + 5-(1H-imidazol-1-yl-methyl)-2-methylpyrimidin-4-amine (24% of activity with aniline) [Bos 2000]; thiamine + L-cysteine -> 4-methyl-5-(2-hydroxyethyl)-thiazole + 2-[[(4-amino-2-ethylpyrimidin-5-yl)methyl]amino]-3-mercaptopropanoic acid (50% of activity with aniline) [Bos 2000]
Substrates and products in Cyprinus carpio: thiamine + pyridine -> heteropyrithiamine + 4-methyl-5-(2-hydroxyethyl)-thiazole (best substrate with aniline) [Bos 2000]; thiamine disulfide + aniline -> ? (26% of activity with thiamine) [Bos 2000]; thiamine phosphate + aniline -> 2-(4-methyl-1,3-thiazol-5-yl)ethyl dihydrogenphosphate + 5-(anilinomethyl)-2-methylpyrimidin-4-amine (64% of activity with thiamine) [Bos 2000]; thiothiamine + aniline -> 4-methyl-5-(2-hydroxyethyl)-2-thio-thiazole + 5-(anilinomethyl)-2-methylpyrimidin-4-amine (12% of activity with thiamine) [Bos 2000]
Localisation in Cyprinus carpio: lysosome (enzyme activity is mostly found in lysosomal fraction determined by differential centrifugation, sucrose and percoll gradients) [Sato 1994]; cell associated [Bos 2000]
Source tissue in Cyprinus carpio: brain [Fujita 1954]; eye (ball) [Fujita 1954]; gastrointestinal tract [Fujita 1954]; gill [Fujita 1954]; heart [Fujita 1954]; kidney (highest activity) [Fujita 1954]; liver [Fujita 1954, Bos 2000]; muscle [Fujita 1954]; ovary [Fujita 1954]; pancreas (scarcely found) [Fujita 1954]; skin [Fujita 1954]; spleen [Fujita 1954]; testis (scarcely found) [Fujita 1954]; kidney (high activity) [Sato 1994]; spleen (high activity) [Sato 1994]
Molecular weight in Cyprinus carpio: 55000 Da (gel filtration) [Bos 2000]
pH optimum in Cyprinus carpio: 6-7 [Bos 2000]
Temperature optimum in Cyprinus carpio: 40 °C [Bos 2000]
Purification in Cyprinus carpio: by ammonium precipitation, CM-cellulose column, DEAE-cellulose column, Cibacron blue Sepharose column, Sephacryl S-300 column, Superdex-200 and Superdex-75 column [Bos 2000]
Substrates and products in Clostridium botulinum: thiamine + 2-mercaptoethanol -> ? [Sikowitz 2013]
KM in Clostridium botulinum: 0.03 mM for thiamine (mutant D302N, pH 8.0, 37°C) [Sikowitz 2013]; 0.075 mM for thiamine (mutant E271Q, pH 8.0, 37°C) [Sikowitz 2013]; 0.25 mM for thiamine (mutant Y46F, pH 8.0, 37°C) [Sikowitz 2013]; 0.45 mM for thiamine (wild-type, pH 8.0, 37°C) [Sikowitz 2013]; 2.1 mM for thiamine (mutant Y80F, pH 8.0, 37°C) [Sikowitz 2013]; 3.5 mM for thiamine (mutant D94N, pH 8.0, 37°C) [Sikowitz 2013]
kcat in Clostridium botulinum: 0.01 s-1 for thiamine (mutant E271Q, pH 8.0, 37°C) [Sikowitz 2013]; 0.23 s-1 for thiamine (mutant D94N, pH 8.0, 37°C) [Sikowitz 2013]; 1.1 s-1 for thiamine (mutant Y80F, pH 8.0, 37°C) [Sikowitz 2013]; 8.1 s-1 for thiamine (mutant D302N, pH 8.0, 37°C) [Sikowitz 2013]; 60.9 s-1 for thiamine (mutant Y46F, pH 8.0, 37°C) [Sikowitz 2013]; 231 s-1 for thiamine (wild-type, pH 8.0, 37°C) [Sikowitz 2013]
kcat/KM in Clostridium botulinum: 0.07 mM-1 s-1 for thiamine (mutant D94N, pH 8.0, 37°C) [Sikowitz 2013]; 0.15 mM-1 s-1 for thiamine (mutant E271Q, pH 8.0, 37°C) [Sikowitz 2013]; 0.5 mM-1 s-1 for thiamine (mutant Y80F, pH 8.0, 37°C) [Sikowitz 2013]; 26.4 mM-1 s-1 for thiamine (mutant D302N, pH 8.0, 37°C) [Sikowitz 2013]; 252 mM-1 s-1 for thiamine (mutant Y46F, pH 8.0, 37°C) [Sikowitz 2013]; 510 mM-1 s-1 for thiamine (wild-type, pH 8.0, 37°C) [Sikowitz 2013]
Variants in Clostridium botulinum: C143S (inactive) [Sikowitz 2013]; D302N (about 20fold decrease in kcat/Km value) [Sikowitz 2013]; D94N (about 10000fold decrease in kcat/Km value) [Sikowitz 2013]; E271Q (about 3000fold decrease in kcat/Km value) [Sikowitz 2013]; Y46F (about 2fold decrease in kcat/Km value) [Sikowitz 2013]; Y80F (about 1000fold decrease in kcat/Km value) [Sikowitz 2013]
Crystal structure in Clostridium botulinum: inactive C143S mutant with bound thiamine at 2.2 A resolution. Each monomer contains one thiamine molecule in a V-shaped cleft between the two domains. Tyrosine residues, Tyr46, Tyr48, Tyr80, Tyr252, Tyr269, and Tyr300, form an outer collar of the cleft with most of the active site residues located at the bottom of the cleft. The catalytic cysteine residue Cys143 is located on beta6 [Sikowitz 2013]

Enzyme: EC 2.5.1.2: thiamine pyridinylase.
Class: Transferases > Transferring alkyl or aryl groups, other than methyl groups > Transferring alkyl or aryl groups, other than methyl groups (only sub-subclass identified to date)
Synonyms: pyrimidine transferase, thiamin hydrolase, thiamin pyridinolase, thiamin pyridinylase, thiaminase, thiaminase I, thiamine pyridinolase, thiamine pyridinylase
KEGG pathways: Thiamine metabolism
Protein in Paenibacillus thiaminolyticus: BMM strain; equal to Paenibacillus thiaminolyticum, CKL [Fujita 1954]; M strain [Wittliff 1968]; studied in [Suzuki 1972, Suzuki 1973, Agee 1973, Liu 2010, Kraft 2014]; BMM strain [Hutter 1987]; P45741 (cloned in Escherichia coli) [Costello 1996, Kelleher 1997, Campobasso 1998, Wu 2000]; DBM 1068 [Ruml 1995]; P45741 (P45741: recombinant) [Hanes 2007]; P45741 [Soriano 2008]; isoform thiaminase I [Liu 2012]
Names used in Paenibacillus thiaminolyticus: thiaminase I [Hanes 2007, Liu 2010]
Protein in Marsilea drummondii: nardoo [McCleary 1977]
Protein in Cyprinus carpio: carp [Fujita 1954, Sato 1994]; studied in [Bos 2000]
Protein in Clostridium botulinum: studied in [Sikowitz 2013]

References:
[Fujita 1954] Fujita, A. Thiaminase (1954), Adv. Enzymol. Relat. Subj. Biochem., 15, 389-421.
[Wittliff 1968] Wittliff, J.L.; Airth, R.L. The extracellular thiaminase I of Bacillus thiaminolyticus. I. Purification and physicochemical properties (1968), Biochemistry, 7, 736-744.
[Suzuki 1972] Suzuki, K.; Ooba, J.I. Reversible inactivation of cellular thiaminase I in Bacillus thiaminolyticus by thiamine and heteropyrithiamine (1972), J. Biochem., 72, 1053-1055.
[Suzuki 1973] Suzuki, K.; Ooba, J.I. Reversible inactivation of extracellular thiaminase I in Bacillus thiaminolyticus. I. Inactivation by the primary substrate and reactivation by the secondary substrate (1973), Biochim. Biophys. Acta, 293, 111-117.
[Agee 1973] Agee, C.C.; Airth, R.L. Reversible inactivation of thiaminase I of Bacillus thiaminolyticus by its primary substrate, thiamine (1973), J. Bacteriol., 115, 957-965.
[McCleary 1977] McCleary, B.V.; Chick, B.F. The purification and properties of a thiaminase I enzyme from nardoo (Marsilea Drumondii) (1977), Phytochemistry, 16, 207-213.
[Hutter 1987] Hutter, J.A.; Slama, J.T. Inhibition of thiaminase I from Bacillus thiaminolyticus. Evidence supporting a covalent 1,6-dihydropyrimidinyl-enzyme intermediate (1987), Biochemistry, 26, 1969-1973.
[Costello 1996] Costello, C.A.; Kelleher, N.L.; Abe, M.; McLafferty, F.W.; Begley, T.P. Mechanistic studies on thiaminase I. Overexpression and identification of the active site nucleophile (1996), J. Biol. Chem., 271, 3445-3452.
[Kelleher 1997] Kelleher, N.L.; Nicewonger, R.B.; Begley, A.P.; McLafferty, F.W. Identification of modification sites in large biomolecules by stable isotope labeling and tandem high resolution mass spectrometry. The active site nucleophile of thiaminase I (1997), J. Biol. Chem., 272, 32215-32220.
[Sato 1994] Sato, M.; Hayashi, S.; Nishino, K. Subcellular localization of thiaminase I in the kidney and spleen of carp, Cyprinus carpio (1994), Comp. Biochem. Physiol. A, 108A, 31-38.
[Ruml 1995] Ruml, T.; Silhankova, L.; Brunerova, M. Purification of thiaminase I for analytical purposes (1995), Potravinarske Vedy, 13, 181-187.
[Campobasso 1998] Campobasso, N.; Begun, J.; Costello, C.A.; Begley, T.P.; Ealick, S.E. Crystallization and preliminary x-ray analysis of thiaminase I from Bacillus thiaminolyticus: space group change upon freezing of crystals (1998), Acta Crystallogr. Sect. D, 54, 448-450.
[Wu 2000] Wu, M.; Papish, E.T.; Begley, T.P. Mechanistic studies on thiaminase I. Identification of the product of thiamin degradation in the absence of the nucleophilic cosubstrate (2000), Bioorg. Chem., 28, 45-48.
[Bos 2000] Bos, M.; Kozik, A. Some molecular and enzymatic properties of a homogeneous preparation of thiaminase I purified from carp liver (2000), J. Protein Chem., 19, 75-84.
[Hanes 2007] Hanes, J.W.; Kraft, C.E.; Begley, T.P. An assay for thiaminase I in complex biological samples (2007), Anal. Biochem., 368, 33-38.
[Soriano 2008] Soriano, E.V.; Rajashankar, K.R.; Hanes, J.W.; Bale, S.; Begley, T.P.; Ealick, S.E. Structural similarities between thiamin-binding protein and thiaminase-I suggest a common ancestor (2008), Biochemistry, 47, 1346-1357.
[Liu 2010] Liu, S.; Monks, N.R.; Hanes, J.W.; Begley, T.P.; Yu, H.; Moscow, J.A. Sensitivity of breast cancer cell lines to recombinant thiaminase I (2010), Cancer Chemother. Pharmacol., 66, 171-179.
[Liu 2012] Liu, S.; Bae, Y.; Leggas, M.; Daily, A.; Bhatnagar, S.; Miriyala, S.; St Clair, D.K.; Moscow, J.A. Pharmacologic properties of polyethylene glycol-modified Bacillus thiaminolyticus thiaminase I enzyme (2012), J. Pharmacol. Exp. Ther., 341, 775-783.
[Sikowitz 2013] Sikowitz, M.D.; Shome, B.; Zhang, Y.; Begley, T.P.; Ealick, S.E. Structure of a Clostridium botulinum C143S thiaminase I/thiamin complex reveals active site architecture (2013), Biochemistry, 52, 7830-7839.
[Kraft 2014] Kraft, C.; Gordon, E.; Angert, E. A rapid method for assaying thiaminase I activity in diverse biological samples (2014), PLoS ONE, 9, e92688.